# GAETA_ALLOPOLYPLOID/PARENT-MIX5200_COMMONVAR_UP

Organism: Arabidopsis thaliana
Source: PlantGSEA

Up-regulated genes that were nonadditively expressed in allopolyploid line 1200 relative to the 1:1 parent mix--parentmix_5200_FDR_CommonVar (Dataset S4 PubmedID:19274085)

Genes (427):
ABCA9, ABCB15, ABCB22, ABCC11, ABCG30, ACHT5, ACR12, AFB4, AGL23, AGP19, AHP5, AIF1, AIL5, AIP2, APC11, APR3, APRL4, APT3, AR781, AR791, ARL1, ASP4, ASY3, AT-HSFA5, AT1G03730,
AT1G04590, AT1G07310, AT1G09550, AT1G12600, AT1G13340, AT1G15330, AT1G16430, AT1G17510, AT1G17990, AT1G19540, AT1G20410, AT1G20520, AT1G21000, AT1G21810, AT1G23680, AT1G24050, AT1G24570, AT1G28140, AT1G33615, AT1G33750, AT1G35320, AT1G37020, AT1G43040, AT1G47730, AT1G48800,
AT1G49015, AT1G50650, AT1G50690, AT1G52820, AT1G55070, AT1G55390, AT1G55930, AT1G57570, AT1G57630, AT1G60110, AT1G61150, AT1G61420, AT1G61550, AT1G63210, AT1G63290, AT1G63570, AT1G63730, AT1G64380, AT1G65170, AT1G66460, AT1G66850, AT1G66860, AT1G67580, AT1G69020, AT1G69400,
AT1G70360, AT1G70450, AT1G71015, AT1G71090, AT1G71530, AT1G72690, AT1G73820, AT1G74510, AT1G74860, AT1G75090, AT1G75530, AT1G77500, AT1G78150, AT1G78500, AT2G01630, AT2G02050, AT2G02700, AT2G02770, AT2G04410, AT2G04900, AT2G05310, AT2G06000, AT2G06960, AT2G07020, AT2G10440,
AT2G13150, AT2G14860, AT2G15760, AT2G18220, AT2G18400, AT2G18750, AT2G18850, AT2G19730, AT2G23540, AT2G28540, AT2G32487, AT2G34010, AT2G37530, AT2G38840, AT2G38920, AT2G41380, AT2G42360, AT2G42370, AT2G44640, AT2G45300, AT2G45610, AT2G45860, AT3G01030, AT3G01360, AT3G01790,
AT3G01810, AT3G02010, AT3G02070, AT3G03440, AT3G04000, AT3G04700, AT3G05670, AT3G09700, AT3G14880, AT3G16780, AT3G17030, AT3G18170, AT3G18280, AT3G18760, AT3G18950, AT3G19790, AT3G20590, AT3G21400, AT3G22421, AT3G22490, AT3G23700, AT3G25855, AT3G26390, AT3G27520, AT3G27590,
AT3G28900, AT3G30580, AT3G43630, AT3G43710, AT3G44090, AT3G44870, AT3G45770, AT3G49055, AT3G50860, AT3G51360, AT3G51620, AT3G52580, AT3G53990, AT3G54530, AT3G55910, AT3G56420, AT3G56510, AT3G57380, AT3G57780, AT3G58540, AT3G59850, AT3G60920, AT3G61700, AT3G61800, AT3G62940,
AT4G03170, AT4G04090, AT4G04370, AT4G05170, AT4G05460, AT4G07740, AT4G09040, AT4G09450, AT4G10880, AT4G11210, AT4G12280, AT4G12360, AT4G12640, AT4G13190, AT4G14380, AT4G15040, AT4G15610, AT4G15720, AT4G16540, AT4G16720, AT4G18310, AT4G18540, AT4G19110, AT4G19480, AT4G19720,
AT4G19920, AT4G21450, AT4G22520, AT4G23380, AT4G23720, AT4G24090, AT4G24130, AT4G24930, AT4G25730, AT4G25980, AT4G26190, AT4G27880, AT4G28350, AT4G28940, AT4G29970, AT4G30660, AT4G32140, AT4G32460, AT4G32960, AT4G33690, AT4G35120, AT4G37560, AT4G38480, AT4G39610, AT5G03480,
AT5G04480, AT5G07340, AT5G07800, AT5G09910, AT5G10420, AT5G10830, AT5G11080, AT5G11250, AT5G13340, AT5G13610, AT5G16486, AT5G17080, AT5G21020, AT5G22590, AT5G23575, AT5G24480, AT5G25270, AT5G26300, AT5G38610, AT5G38710, AT5G38900, AT5G39865, AT5G40030, AT5G41280, AT5G43570,
AT5G44150, AT5G44530, AT5G47180, AT5G48385, AT5G48940, AT5G49280, AT5G51110, AT5G52010, AT5G53270, AT5G57040, AT5G58570, AT5G62623, AT5G63230, AT5G63620, AT5G63690, AT5G63740, ATSYP24, AVA-P4, AXL, B ALPHA, BON1, BPC3, C/VIF1, CCC1, CEG,
CERK1, CHX12, CPL3, CRK24, CRK4, CSY3, CXE5, CYCA3;4, CYCD7;1, CYCP1;1, CYP706A4, CYP71A15, CYP71B22, CYP82G1, CYP90D1, DFR, DRB3, EDA11, EGY2, emb1027, emb1211, emb1974, emb2386, EMB2795, ERF3,
ERG28, ERO2, EXO70D1, EXO70H4, EXPB3, FACT, FAD3, FAR4, Fes1C, FRS6, FT, FTSZ2-1, FUS9, FUT11, FZR3, GA20OX5, GDAP1, GPX2, GR-RBP2, GRP9, GSTL2, GSTU18, GTE2, GTG1, GXMT1,
HA8, HEMA2, HMT2, HOS1, HPA1, HSD3, HSF3, HSP60-2, HSP81-2, HTB1, HVA22D, IDD14, IMPA-1, INT1, JMT, KCO3, KEA5, LAC5, LARP1b, LBD35, LBD37, LBD41, LCR69, LETM2, LPA3,
LRX3, LSH9, MAD1, MDAR1, MGT7, MLH1, MLO9, MYB104, NAC064, NAC067, NF-YC9, NINJA, NUDT4, OCP3, PAP21, PC1, PDIL1-1, PDLP8, PEN3, PEPR2, PFA-DSP3, PFD5, PGM3, PIF3, PLP4,
PMT5, POK, PP2-B15, PPDK, PRR7, PRX52, PTB2, PUB19, PUM2, RABA2D, RABB1a, RABE1e, RABG3d, RIC2, RKF2, RLP43, RP2, rpl32, RR10, RR3, RRC1, RWP1, SAL1, SAUR27, SAUR63,
SCL1, SDN3, SK18, SK32, sks18, sks8, SRC2, SWEET10, TIP2, TKI1, TLP18.3, TOM20-2, TRM11, TTN5, Tudor2, UBC14, UBC32, UBP1A, UBP1B, UBP21, UNE6, UTR2, VAMP713, WRKY29, WRKY40,
XTH18, XXT3

Collection: Literature
